2-hexadecanoyl-sn-glycero-3-phosphocholine (cpd40676) in ModelSEED biochemistry

formula C24H50NO7P, charge 0; SMILES CCCCCCCCCCCCCCCC(=O)O[C@H](CO)COP(=O)([O-])OCC[N+](C)(C)C; InChIKey NEGQHKSYEYVFTD-HSZRJFAPSA-N

Synonyms: (2R)-2-(hexadecanoyloxy)-3-hydroxypropyl 2-(trimethylazaniumyl)ethyl phosphate; (2R)-3-hydroxy-2-(palmitoyloxy)propyl 2-(trimethylazaniumyl)ethyl phosphate; 2-palmitoyllysophosphatidylcholine; PC(0:0/16:0)

ChEBI 76078

Formed in:
- N-(acetyl)-sphing-4-enine + 1-(9Z-octadecenoyl)-2-hexadecanoyl-sn-glycero-3-phosphocholine <=> 1-(9Z-octadecenoyl)-N-(acetyl)-sphing-4-enine + 2-hexadecanoyl-sn-glycero-3-phosphocholine (rxn50872)
- H2O + 1-(9Z-octadecenoyl)-2-hexadecanoyl-sn-glycero-3-phosphocholine => H+ + Oleate + 2-hexadecanoyl-sn-glycero-3-phosphocholine (rxn50877)
- H2O + 1,2-dihexadecanoyl-sn-glycero-3-phosphocholine => H+ + Palmitate + 2-hexadecanoyl-sn-glycero-3-phosphocholine (rxn51186)
- 1,2-dihexadecanoyl-sn-glycero-3-phosphocholine + a 2-acyl-sn-glycero-3-phosphocholine <=> CPD-17523 + 2-hexadecanoyl-sn-glycero-3-phosphocholine (rxn51378)
- 1,2-dihexadecanoyl-sn-glycero-3-phosphocholine + 1,2-(9Z-octadecenoyl)-sn-glycero-3-phosphoethanolamine <=> H+ + 2-hexadecanoyl-sn-glycero-3-phosphocholine + N-hexadecanoyl-1,2-di-(9Z-octadecenoyl)-sn-glycero-3-phosphoethanolamine (rxn52033)
- 1,2-diheptadecanoyl-sn-glycero-3-phosphoethanolamine + 1-(9Z-octadecenoyl)-2-hexadecanoyl-sn-glycero-3-phosphocholine <=> H+ + 1,2-diheptadecanoyl-sn-glycero-3-phospho-N-(9Z-octadecenoyl)-ethanolamine + 2-hexadecanoyl-sn-glycero-3-phosphocholine (rxn53520)
- 1,2-(9Z-octadecenoyl)-sn-glycero-3-phosphoethanolamine + 1-octadecanoyl-2-hexadecanoyl-sn-glycero-3-phosphocholine <=> H+ + 2-hexadecanoyl-sn-glycero-3-phosphocholine + N-octadecanoyl-1,2-di-(9Z-octadecenoyl)-sn-glycero-3-phosphoethanolamine (rxn53854)
- 1,2-dihexadecanoyl-sn-glycero-3-phosphocholine + all-trans-retinol--[retinol-binding protein] <=> Retinol palmitate + 2-hexadecanoyl-sn-glycero-3-phosphocholine + apo--[retinol-binding protein] (rxn54057)
- H2O + 1-octadecanoyl-2-hexadecanoyl-sn-glycero-3-phosphocholine => H+ + ocdca + 2-hexadecanoyl-sn-glycero-3-phosphocholine (rxn54098)
- 1,2-dihexadecanoyl-sn-glycero-3-phosphocholine + 1-(1Z-octadecenyl)-2-(9Z-octadecenoyl)-sn-glycero-3-phosphoethanolamine <=> H+ + 1-(1Z-octadecenoyl)-2-(9Z-octadecenoyl)-sn-glycero-3-phospho-N-hexadecanoyl-ethanolamine + 2-hexadecanoyl-sn-glycero-3-phosphocholine (rxn55494)
Consumed in:
- H2O + 2-hexadecanoyl-sn-glycero-3-phosphocholine => H+ + Palmitate + Glycerophosphocholine (rxn51274)
- 2 2-hexadecanoyl-sn-glycero-3-phosphocholine <=> Glycerophosphocholine + 1,2-dihexadecanoyl-sn-glycero-3-phosphocholine (rxn51275)